17beta-hydroxy-3,19-dioxo-5alpha-androstanone (cpd37668) in ModelSEED biochemistry

formula C19H28O3, charge 0; SMILES C[C@]12CC[C@H]3[C@@H](CC[C@H]4CC(=O)CC[C@@]43C=O)[C@@H]1CC[C@@H]2O; InChIKey AFTUEXSGQQDJKS-GLOHGQAKSA-N

Synonyms: (5alpha,17beta)-17-hydroxy-3-oxoandrostan-19-al; 17beta-hydroxy-3-oxo-5alpha-androstan-19-al; 17beta-hydroxy-5alpha-androstan-3,19-dione; 19-oxo-dihydrotestosterone; 19-oxodihydrotestosterone; dihydrotestosterone-19-aldehyde

ChEBI 137032

Formed in:
- O2 + 17beta,19-dihydroxy-3-oxo-5alpha-androstanone + reduced [NADPH--hemoprotein reductase] <=> 2 H2O + H+ + 17beta-hydroxy-3,19-dioxo-5alpha-androstanone + oxidized [NADPH--hemoprotein reductase] (rxn53446)
Consumed in:
- O2 + 17beta-hydroxy-3,19-dioxo-5alpha-androstanone + reduced [NADPH--hemoprotein reductase] <=> H2O + Formate + 2 H+ + 17beta-hydroxy-3-oxo-19-nor-5alpha-androst-1-ene + oxidized [NADPH--hemoprotein reductase] (rxn53463)